Isopentenyl diphosphate biosynthesis via DXP pathway in Helicobacter acinonychis (strain Sheeba)

Class: Isoprenoid biosynthesis

Sub-pathway: isopentenyl diphosphate from 1-deoxy-D-xylulose 5-phosphate
Step 2 of 6: Bifunctional enzyme IspD/IspF, gene ispDF (Hac_1124), UniProt Q17WU1, EC 2.7.7.60, 4.6.1.12
  2-C-methyl-D-erythritol 4-phosphate + CTP + H(+) = 4-CDP-2-C-methyl-D-erythritol + diphosphate [RHEA:13429]
  4-CDP-2-C-methyl-D-erythritol 2-phosphate = 2-C-methyl-D-erythritol 2,4-cyclic diphosphate + CMP [RHEA:23864]
  Cofactors: a divalent metal cation
  Evidence for the pathway: by sequence model
Step 3 of 6: 4-diphosphocytidyl-2-C-methyl-D-erythritol kinase, gene ispE (Hac_0175), UniProt Q17Z99, EC 2.7.1.148
  4-CDP-2-C-methyl-D-erythritol + ATP = 4-CDP-2-C-methyl-D-erythritol 2-phosphate + ADP + H(+) [RHEA:18437]
  Evidence for the pathway: by sequence model
Step 4 of 6: Bifunctional enzyme IspD/IspF, gene ispDF (Hac_1124), UniProt Q17WU1, EC 2.7.7.60, 4.6.1.12
  2-C-methyl-D-erythritol 4-phosphate + CTP + H(+) = 4-CDP-2-C-methyl-D-erythritol + diphosphate [RHEA:13429]
  4-CDP-2-C-methyl-D-erythritol 2-phosphate = 2-C-methyl-D-erythritol 2,4-cyclic diphosphate + CMP [RHEA:23864]
  Cofactors: a divalent metal cation
  Evidence for the pathway: by sequence model
Step 5 of 6: 4-hydroxy-3-methylbut-2-en-1-yl diphosphate synthase (flavodoxin), gene ispG (Hac_0735), UniProt Q17XU2, EC 1.17.7.3
  (2E)-4-hydroxy-3-methylbut-2-enyl diphosphate + oxidized [flavodoxin] + H2O + 2 H(+) = 2-C-methyl-D-erythritol 2,4-cyclic diphosphate + reduced [flavodoxin] [RHEA:43604]
  Cofactors: [4Fe-4S] cluster
  Evidence for the pathway: by sequence model
